L-isoleucine biosynthesis in Pyrobaculum calidifontis (strain DSM 21063 / JCM 11548 / VA1)

Class: Amino-acid biosynthesis

Sub-pathway: L-isoleucine from 2-oxobutanoate
Step 2 of 4: Ketol-acid reductoisomerase (NADP(+)), gene ilvC (Pcal_1755), UniProt A3MX05, EC 1.1.1.86
  (2R)-2,3-dihydroxy-3-methylbutanoate + NADP(+) = (2S)-2-acetolactate + NADPH + H(+) [RHEA:22068]
  (2R,3R)-2,3-dihydroxy-3-methylpentanoate + NADP(+) = (S)-2-ethyl-2-hydroxy-3-oxobutanoate + NADPH + H(+) [RHEA:13493]
  Cofactors: Mg(2+)
  Function: Involved in the biosynthesis of branched-chain amino acids (BCAA). Catalyzes an alkyl-migration followed by a ketol-acid reduction of (S)-2-acetolactate (S2AL) to yield (R)-2,3-dihydroxy-isovalerate. In the isomerase reaction, S2AL is rearranged via a Mg-dependent methyl migration to produce 3-hydroxy-3-methyl-2-ketobutyrate (HMKB). In the reductase reaction, this 2-ketoacid undergoes a metal-dependent reduction by NADPH to yield (R)-2,3-dihydroxy-isovalerate.
  Evidence for the pathway: by sequence model
Step 3 of 4: Dihydroxy-acid dehydratase, gene ilvD (Pcal_0900), UniProt A3MUK8, EC 4.2.1.9
  (2R)-2,3-dihydroxy-3-methylbutanoate => 3-methyl-2-oxobutanoate + H2O [RHEA:24809]
  (2R,3R)-2,3-dihydroxy-3-methylpentanoate => (S)-3-methyl-2-oxopentanoate + H2O [RHEA:27694]
  Cofactors: [2Fe-2S] cluster, Mg(2+)
  Evidence for the pathway: by sequence model
